Organism: Pasteurellales
Source: RegPrecise 3
Regulator type: Transcription factor
Regulation mode: repressor (activator)
Genomes: Haemophilus influenzae Rd KW20 (7 genes); Mannheimia succiniciproducens MBEL55E (10 genes); Haemophilus somnus 2336 (6 genes); Haemophilus ducreyi 35000HP (9 genes); Pasteurella multocida subsp. multocida str. Pm70 (10 genes); Actinobacillus succinogenes 130Z (14 genes); Actinobacillus pleuropneumoniae serovar 7 str. AP76 (11 genes); Haemophilus parasuis SH0165 (7 genes); Aggregatibacter aphrophilus NJ8700 (6 genes)
Most common sites: TTTGCATATTTATGCAAA, TATGAATAAATATGCACA, ATAGAATAATTAATTAAA, AGTGAATTTTTATGCAAT, TGGGATTTTTTATTAATA, CTTGCATAATTATGCATA

Regulated gene orthologs, most conserved first:
- artP (Arginine ABC transporter, ATP-binding protein): 9 of 9 genomes (HI1180, MS0219, HSM_0124, HD0811, PM0123, Asuc_0620, APP7_1406, HAPS_1066, NT05HA_0201)
- artI (Arginine ABC transporter, substrate-binding protein ArtI): 9 of 9 genomes (HI1179, MS0220, HSM_0125, HD0812, PM0124, Asuc_0619, APP7_1405, HAPS_1065, NT05HA_0202)
- artQ (Arginine ABC transporter, permease protein 1): 9 of 9 genomes (HI1178, MS0221, HSM_0126, HD0813, PM0125, Asuc_0618, APP7_1404, HAPS_1064, NT05HA_0203)
- artM (Arginine ABC transporter, permease protein 2): 9 of 9 genomes (HI1177, MS0222, HSM_0127, HD0814, PM0126, Asuc_0617, APP7_1403, HAPS_1063, NT05HA_0204)
- argR (Arginine metabolism transcriptional regulator ArgR): 7 of 9 genomes (HI1209, MS1267, HSM_1540, PM0549, Asuc_1613, APP7_1346, NT05HA_1110)
- yfcH (Conserved hypothetical protein): 7 of 9 genomes (HI1208, MS1268, HSM_1541, PM0548, Asuc_1614, APP7_1345, NT05HA_1111)
- argH (Argininosuccinate lyase (EC 4.3.2.1)): 5 of 9 genomes (HI0811, HD1033, Asuc_0253, APP7_1238, HAPS_0797)
- argA (N-acetylglutamate synthase (EC 2.3.1.1)): 5 of 9 genomes (MS0754, HD1384, PM0828, Asuc_0891, APP7_0740)
- argE (Acetylornithine deacetylase (EC 3.5.1.16)): 4 of 9 genomes (MS0233, HD0566, PM1117, Asuc_0256)
- argD (Acetylornithine aminotransferase (EC 2.6.1.11)): 4 of 9 genomes (MS0782, PM0344, Asuc_0913, APP7_0245)
- argC (N-acetyl-gamma-glutamyl-phosphate reductase (EC 1.2.1.38)): 3 of 9 genomes (MS0235, Asuc_0255, APP7_0243)
- carA (Carbamoyl-phosphate synthase small chain (EC 6.3.5.5)): 3 of 9 genomes (PM1502, Asuc_0545, HAPS_1892)
- argB (Acetylglutamate kinase (EC 2.7.2.8)): 2 of 9 genomes (Asuc_0254, APP7_0244)
- carB (Carbamoyl-phosphate synthase large chain (EC 6.3.5.5)): 2 of 9 genomes (Asuc_0546, HAPS_1893)
- arcD (Arginine/ornithine antiporter): 1 of 9 genomes (HD0568)

Regulog: ArgR - Pasteurellales
Biological process: Arginine biosynthesis
Effector: Arginine
Regulator family: ArgR
